top2b (ZFIN:ZDB-GENE-041008-136)
GO-CAM causal activity model. Organism: Danio rerio.

Annotated activities:
- top2b has ATP-dependent activity, acting on DNA [GO_REF:0000024]
- top2b has DNA topoisomerase type II (double strand cut, ATP-hydrolyzing) activity [GO_REF:0000024]
- top2b acts causally upstream of or within chromosome condensation [GO_REF:0000024]
- top2b acts causally upstream of or within axon target recognition [PMID 21610027]
- top2b acts causally upstream of or within DNA topological change [GO_REF:0000024]
- top2b acts causally upstream of or within retina layer formation [PMID 21610027]
- top2b acts causally upstream of or within chromosome segregation [GO_REF:0000024]
- top2b acts causally upstream of or within positive regulation of transcription by RNA polymerase II [GO_REF:0000024]
- top2b acts causally upstream of or within retinal ganglion cell axon guidance [PMID 21610027]
Other statements:
- top2b (located in nucleus) [GO_REF:0000024]
- top2b (part of DNA topoisomerase type II (double strand cut, ATP-hydrolyzing) complex) [GO_REF:0000024]